Pathway: AMP biosynthesis via de novo pathway
Organism: Ralstonia pickettii (strain 12J)

Class: Purine metabolism

Sub-pathway: AMP from IMP
Step 1 of 2: Adenylosuccinate synthetase, gene purA (Rpic_1070), UniProt B2U9W0, EC 6.3.4.4
  IMP + L-aspartate + GTP = N(6)-(1,2-dicarboxyethyl)-AMP + GDP + phosphate + 2 H(+) [RHEA:15753]
  Cofactors: Mg(2+)
  Location: Cytoplasm
  Evidence for the pathway: by sequence model
